MNXR197079: reaction in the MetaNetX namespace

Reaction: norathyriol + an oxidized flavin + H2O = a reduced flavin + O2 + gentisein
Not balanced or not checked.
EC numbers: 1.14.14

The same reaction in each source database:
- MetaCyc RXN-7485: 1,3,7-trihydroxyxanthone + a reduced [NADPH-hemoprotein reductase] + dioxygen => 1,3,6,7-tetrahydroxyxanthone + an oxidized [NADPH-hemoprotein reductase] + H2O
